PGR (progesterone receptor)
Homo sapiens, OmniPath curated transcription factor targets

Targets, with the resources that list them (44):
- ABCG2 (ATP binding cassette subfamily G member 2 (JR blood group)): CollecTRI, DoRothEA, ExTRI, NTNU.Curated, TRRUST; PMID 18042733, 18991020, 22348324, 23988382
- ATP1B1 (ATPase Na+/K+ transporting subunit beta 1): CollecTRI, DoRothEA, TRRUST; PMID 22330642
- ATRIP (ATR interacting protein): KEGG
- BCL2 (BCL2 apoptosis regulator): ARACNe-GTEx, CollecTRI, DoRothEA, DoRothEA-A, ExTRI, GOA, HTRI, HTRIdb, NTNU.Curated, TRRUST; PMID 17785366, 9306964
- BCL6 (BCL6 transcription repressor): KEGG
- CCND1 (cyclin D1): CollecTRI, DoRothEA, ExTRI, IntAct, KEGG, KEGG-MEDICUS, NTNU.Curated, TRRUST; PMID 15282324, 20479568, 22396492, 22542550, 22892083
- CD28 (CD28 molecule): CollecTRI, DoRothEA, HTRI, HTRIdb; PMID 20034404
- CKLF (chemokine like factor): KEGG
- COL5A2 (collagen type V alpha 2 chain): CollecTRI, DoRothEA, HTRI, HTRIdb; PMID 20034404
- CXCL12 (C-X-C motif chemokine ligand 12): KEGG-MEDICUS
- CYP19A1 (cytochrome P450 family 19 subfamily A member 1): CollecTRI, DoRothEA, ExTRI, GEREDB, HOCOMOCO, NTNU.Curated, TRRUST; PMID 18483177, 21628418
- DUSP1 (dual specificity phosphatase 1): CollecTRI, DoRothEA, ExTRI, NTNU.Curated, TRRUST; PMID 22020934
- E2F1 (E2F transcription factor 1): CollecTRI, DoRothEA, ExTRI, GEREDB, NTNU.Curated, TRRUST; PMID 20123965
- EGFR (epidermal growth factor receptor): CollecTRI, DoRothEA, ExTRI, GEREDB, NTNU.Curated, ReMap, TRRUST; PMID 16449295, 17074804, 22542550, 8347631
- ERBB2 (erb-b2 receptor tyrosine kinase 2): CollecTRI, DoRothEA, GEREDB, TRRUST; PMID 15917412, 18483177
- ESR1 (estrogen receptor 1): ARACNe-GTEx, CollecTRI, DoRothEA, DoRothEA-A, ExTRI, HTRI, HTRIdb, NTNU.Curated, ReMap, TRRUST; PMID 11014241, 16982776, 19147702, 23322423
- ETS2 (ETS proto-oncogene 2, transcription factor): CollecTRI, DoRothEA, HTRI, HTRIdb; PMID 20034404
- FOXP3 (forkhead box P3): CollecTRI, DoRothEA, TRRUST; PMID 18685848
- HLTF (helicase like transcription factor): ARACNe-GTEx, CollecTRI, DoRothEA, ExTRI, GEREDB, NTNU.Curated, RegNetwork, TRED, TRRUST; PMID 12890680, 18174357
- IGFBP1 (insulin like growth factor binding protein 1): CollecTRI, DoRothEA, ExTRI, NTNU.Curated, RegNetwork, TRED, TRRUST; PMID 10459849, 11117526, 12489992, 15987820, 9178756
- IL10 (interleukin 10): CollecTRI, DoRothEA, TRRUST; PMID 18685848
- IRS2 (insulin receptor substrate 2): CollecTRI, DoRothEA, ExTRI, GEREDB, NTNU.Curated, TRRUST; PMID 10077005, 14534541, 18819936
- JAG1 (jagged canonical Notch ligand 1): KEGG, KEGG-MEDICUS
- KAT6B (lysine acetyltransferase 6B): CollecTRI, DoRothEA, HTRI, HTRIdb; PMID 20034404
- KITLG (KIT ligand): KEGG
- KLK3 (kallikrein related peptidase 3): CollecTRI, DoRothEA, HOCOMOCO, RegNetwork, TRED, TRRUST; PMID 9052414
- KLK4 (kallikrein related peptidase 4): CollecTRI, DoRothEA, ExTRI, NTNU.Curated, SIGNOR, TRRUST; PMID 19147544
- MYC (MYC proto-oncogene, bHLH transcription factor): CollecTRI, DoRothEA, ExTRI, FANTOM4, IntAct, NTNU.Curated, RegNetwork, TRED, TRRUST; PMID 10651641, 22396492, 22892083, 8701093, 9305935, 9408078
- NOTCH2 (notch receptor 2): KEGG, KEGG-MEDICUS
- OTOF (otoferlin): CollecTRI, DoRothEA, HTRI, HTRIdb; PMID 20034404
- PLD1 (phospholipase D1): CollecTRI, DoRothEA, ExTRI, NTNU.Curated, ReMap, TRRUST; PMID 21284604
- PROS1 (protein S): CollecTRI, DoRothEA, HTRI, HTRIdb; PMID 17958742
- PTGS2 (prostaglandin-endoperoxide synthase 2): CollecTRI, DoRothEA, ExTRI, GEREDB, NTNU.Curated, TRRUST; PMID 16772530, 18048499, 18483177
- RASD1 (ras related dexamethasone induced 1): KEGG
- RELA (RELA proto-oncogene, NF-kB subunit): CollecTRI, DoRothEA, TRRUST; PMID 8626413
- RLN1 (relaxin 1): CollecTRI, DoRothEA, DoRothEA-A, HTRI, HTRIdb, TRRUST; PMID 15149733
- RLN2 (relaxin 2): CollecTRI, DoRothEA, DoRothEA-A, HTRI, HTRIdb, TRRUST; PMID 15149733
- TCF4 (transcription factor 4): CollecTRI, DoRothEA, HTRI, HTRIdb; PMID 20034404
- TNFSF11 (TNF superfamily member 11): CollecTRI, ExTRI, KEGG, KEGG-MEDICUS, NTNU.Curated; PMID 23616122, 24014651
- VEGFA (vascular endothelial growth factor A): CollecTRI, DoRothEA, ExTRI, GEREDB, NTNU.Curated, RegNetwork, TRED, TRRUST; PMID 12568850, 14662796, 15860260, 22542550, 9458078
- WNT1 (Wnt family member 1): CollecTRI, ExTRI, KEGG, KEGG-MEDICUS, NTNU.Curated; PMID 23921636
- WNT4 (Wnt family member 4): KEGG, KEGG-MEDICUS
- YWHAQ (tyrosine 3-monooxygenase/tryptophan 5-monooxygenase activation protein theta): CollecTRI, DoRothEA, TRRUST; PMID 22329840
- ZKSCAN7 (zinc finger with KRAB and SCAN domains 7): CollecTRI, DoRothEA, HTRI, HTRIdb; PMID 20034404
